Organism: Oryza sativa subsp. japonica (Rice)

Sub-pathway: phosphatidylglycerol from CDP-diacylglycerol
Step 1 of 2: CDP-diacylglycerol--glycerol-3-phosphate 3-phosphatidyltransferase 1, chloroplastic, gene Os01g0789100, UniProt Q5N9A1, EC 2.7.8.5
  a CDP-1,2-diacyl-sn-glycerol + sn-glycerol 3-phosphate = a 1,2-diacyl-sn-glycero-3-phospho-(1'-sn-glycero-3'-phosphate) + CMP + H(+) [RHEA:12593]
  Cofactors: Mn(2+)
  Location: Plastid, chloroplast membrane; Multi-pass membrane protein

Pathway: phosphatidylglycerol biosynthesis (phospholipid metabolism) in Oryza sativa subsp. japonica (Rice).
